Pathway: fatty acid biosynthesis
Organism: Caulobacter vibrioides (strain NA1000 / CB15N) (Caulobacter crescentus)

Class: Lipid metabolism

Member: Acyl carrier protein, gene acpP (CCNA_01749), UniProt B8GVP4
  Location: Cytoplasm
  Function: Carrier of the growing fatty acid chain in fatty acid biosynthesis.
  Evidence for the pathway: by sequence model
Member: 3-hydroxydecanoyl-[acyl-carrier-protein] dehydratase, gene fabA (CCNA_03836), UniProt B8GVZ8, EC 4.2.1.59, 5.3.3.14
  a (3R)-hydroxyacyl-[ACP] = a (2E)-enoyl-[ACP] + H2O [RHEA:13097]
  (3R)-hydroxydecanoyl-[ACP] = (2E)-decenoyl-[ACP] + H2O [RHEA:41860]
  (2E)-decenoyl-[ACP] = (3Z)-decenoyl-[ACP] [RHEA:23568]
  Location: Cytoplasm
  Function: Necessary for the introduction of cis unsaturation into fatty acids. Catalyzes the dehydration of (3R)-3-hydroxydecanoyl-ACP to E-(2)-decenoyl-ACP and then its isomerization to Z-(3)-decenoyl-ACP. Can catalyze the dehydratase reaction for beta-hydroxyacyl-ACPs with saturated chain lengths up to 16:0, being most active on intermediate chain length.
  Evidence for the pathway: by sequence model
